Organism: Caulobacter vibrioides (strain NA1000 / CB15N) (Caulobacter crescentus)

Sub-pathway: GMP from XMP (L-Gln route)
Step 1 of 1: GMP synthase [glutamine-hydrolyzing], gene guaA (CCNA_01692), UniProt B8GVI7, EC 6.3.5.2
  XMP + L-glutamine + ATP + H2O = GMP + L-glutamate + AMP + diphosphate + 2 H(+) [RHEA:11680]
  Evidence for the pathway: by sequence model

Pathway: GMP biosynthesis (purine metabolism) in Caulobacter vibrioides (strain NA1000 / CB15N) (Caulobacter crescentus).
